A compound

## Properties
  Formula: C28H39FN7O17P3S
  Exact mass: 889.1320
  Mol weight: 889.63

## Reactions
  4-Fluorobenzoate + CoA + ATP <=> this compound + AMP + Diphosphate (R08117, EC 6.2.1.33)
  this compound + H2O <=> 4-Hydroxybenzoyl-CoA + Hydrofluoric acid (R08118, EC 3.8.1.7)

## Pathways
  Fluorobenzoate degradation (map00364)
  Microbial metabolism in diverse environments (map01120)

This compound is 4-Fluorobenzoyl-CoA.
KEGG compound C02802

## Cross-references
  PubChem: 5752
  ChEBI: 27677
  J-GLOBAL: J1.798.410A
